Organism: Escherichia coli K-12 MG1655
EC: 5.4.99.-, 5.4.99.21
Location: Cytoplasmic
General function: Translation, ribosomal structure and biogenesis
Specific function: Responsible for synthesis of pseudouridine from uracil- 2604 in 23S ribosomal RNA. Can, to a small extent, also react with uracil-2605

Reactions
23S rRNA uridine(2604) => 23S rRNA pseudouridine(2604)

Gene Ontology
Function: binding; catalytic activity; intramolecular transferase activity; isomerase activity; nucleic acid binding; pseudouridine synthase activity; RNA binding
Process: cellular macromolecule metabolic process; macromolecule metabolic process; metabolic process; pseudouridine synthesis; RNA metabolic process; RNA modification

References
PMID 8265357, PMID 9278503, PMID 11720289, PMID 16738553

Protein: Ribosomal large subunit pseudouridine synthase F (rluF, b4022, UniProt P32684); also called rRNA pseudouridylate synthase F, rRNA-uridine isomerase F